cobalt(II) acetate
Ovis aries, Comparative Toxicogenomics Database, MeSH C521309

Cobalt(II) acetate results in decreased expression of mRNA:
- SCD (PMID 25547303)
